Organism: Hydrogenovibrio crunogenus (strain DSM 25203 / XCL-2) (Thiomicrospira crunogena)

Sub-pathway: protoheme from protoporphyrin-IX
Step 1 of 1: Ferrochelatase, gene hemH (Tcr_1864), UniProt Q31EG9, EC 4.98.1.1
  heme b + 2 H(+) = protoporphyrin IX + Fe(2+) [RHEA:22584]
  Location: Cytoplasm
  Function: Catalyzes the ferrous insertion into protoporphyrin IX.
  Evidence for the pathway: by sequence model

Pathway: protoheme biosynthesis (porphyrin-containing compound metabolism) in Hydrogenovibrio crunogenus (strain DSM 25203 / XCL-2) (Thiomicrospira crunogena).
